Pathway figure: The long and short of lifespan regulation by Argonautes
Paper: The long and short of lifespan regulation by Argonautes. Kristen C. Brown, et al. PLoS Genet. 2018 Jun;14(6):e1007415. PMC6013013, F1

Caption: miRNAs are processed from hairpin precursors and sorted between Argonautes, primarily ALG-1 and ALG-2. Loss of alg-1 activity leads to a shortened lifespan, indicating that ALG-1 normally promotes longevity. Conversely, loss of alg-2 activity extends lifespan, indicating that ALG-2 acts counter to ALG-1 to limit lifespan. Both Argonautes function at least in part through the insulin signaling pathway involving the insulin/IGF receptor DAF-2, which limits lifespan, and the forkhead transcription factor DAF-16/FOXO, which promotes extended lifespan. It is possible that ALG-1 and ALG-2 also affect longevity via regulation of parallel pathways involved in aging, as indicated by the dashed lines.
